Rex regulon
Nakamurella multipartita DSM 44233, RegPrecise 3

Biological process: Energy metabolism
Effector: NADH
Regulator family: Rex
Regulator locus tag: Namu_0919
Regulog: Rex - Frankineae/Propionibacterineae/Pseudonocardiaceae
Regulator type: Transcription factor
Regulation mode: repressor
Size: 19 genes in 3 operons
Method: comparative genomics reconstruction; positions are relative to the first gene's start codon

Regulated operons:
- COG0644-nuoA-nuoB-nuoC-nuoD-nuoE-nuoF-nuoG-nuoH-nuoI-nuoJ-nuoK-nuoL-nuoM-nuoN-COG0142. Site: TCGTGAACGAATTCACAA at -96 (score 6). Genes: COG0644 (Namu_0973): Putative NAD-dependent reductase, COG0644; nuoA (Namu_0974): NADH ubiquinone oxidoreductase chain A (EC 1.6.5.3); nuoB (Namu_0975): NADH-ubiquinone oxidoreductase chain B (EC 1.6.5.3); nuoC (Namu_0976): NADH-ubiquinone oxidoreductase chain C (EC 1.6.5.3); nuoD (Namu_0977): NADH-ubiquinone oxidoreductase chain D (EC 1.6.5.3); nuoE (Namu_0978): NADH-ubiquinone oxidoreductase chain E (EC 1.6.5.3); nuoF (Namu_0979): NADH-ubiquinone oxidoreductase chain F (EC 1.6.5.3); nuoG (Namu_0980): NADH-ubiquinone oxidoreductase chain G (EC 1.6.5.3); nuoH (Namu_0981): NADH-ubiquinone oxidoreductase chain H (EC 1.6.5.3); nuoI (Namu_0982): NADH-ubiquinone oxidoreductase chain I (EC 1.6.5.3); nuoJ (Namu_0983): NADH-ubiquinone oxidoreductase chain J (EC 1.6.5.3); nuoK (Namu_0984): NADH-ubiquinone oxidoreductase chain K (EC 1.6.5.3); nuoL (Namu_0985): NADH-ubiquinone oxidoreductase chain L (EC 1.6.5.3); nuoM (Namu_0986): NADH-ubiquinone oxidoreductase chain M (EC 1.6.5.3); nuoN (Namu_0987): NADH-ubiquinone oxidoreductase chain N (EC 1.6.5.3); COG0142 (Namu_0988): Octaprenyl-diphosphate synthase (EC 2.5.1.-) / Dimethylallyltransferase (EC 2.5.1.1) / Geranyltranstransferase (farnesyldiphosphate synthase) (EC 2.5.1.10) / Geranylgeranyl pyrophosphate synthetase (EC 2.5.1.29).
- whiB. Site: ATGTGAAAGCATTCACAA at -109 (score 5.7). Genes: whiB (Namu_1412): WhiB-family transcriptional regulator involved in differentiation and sporulation.
- rex-hemD. Site: TTGTGCACGCGTTCACGA at -110 (score 5.9). Genes: rex (Namu_0919): Redox-sensitive transcriptional regulator Rex; hemD (Namu_0920): Uroporphyrinogen-III methyltransferase (EC 2.1.1.107) / Uroporphyrinogen-III synthase (EC 4.2.1.75).
